XPNPEP2: pathway-derived functional interactions
Reactome functional interaction network. Organism: Homo sapiens.

XPNPEP2 is acted on by [catalysis] GPLD1.